Pathway figure: The biosynthetic pathway of tocopherols and PC-8 in plants
Paper: Expression of γ-tocopherol methyltransferase in chloroplasts results in massive proliferation of the inner envelope membrane and decreases susceptibility to salt and metal-induced oxidative stress by reducing reactive oxygen species. Shuangxia Jin, et al. Plant Biotechnol J. ;12(9):1274-1285. PMC4247799, F1

Caption: The biosynthetic pathway of tocopherols and PC-8 in plants. HPP-hydroxyphenylpyruvate; HPPD-HPP dioxygenase; HGA-homogentisic acid; GGDP-geranylgeranyl diphosphate; GGDPR-GGDP reductase; PDP-phytyl diphosphate; HPT-HGA phytyltransferase; MPBQ-2-methyl-6-phytyl-1,4-benzoquinol; DMPBQ-2,3-dimethyl-6-phytyl-1,4-benzoquinol; MSBQ-2-methyl-6-solanesyl-1,4-benzoquinol; PQ-9 -plastoquinol-9 ; PC-8-plastochromanol-8; MT- MPBQ methyltransferase; TC-tocopherol cyclase; γ –TMT- γ-tocopherol methyltransferase. Vte1, vte2, vte3 and vte4 are mutants of TC, HPT, SAM and γ–TMT in Arabidopsis, respectively.
